MNXR181970: D-alanine dehydrogenase

Reaction: D-alanine + ubiquinone-10 + H2O = ubiquinol-10 + pyruvate + NH4(+)
Mass and charge balanced.
Compounds:
- D-alanine (MNXM1105731; chebi:57416), C3H7NO2, charge 0, SMILES C[C@@H]([NH3+])C(=O)[O-]
- ubiquinone-10 (MNXM1364539; chebi:46245), C59H90O4, charge 0, SMILES COC1=C(OC)C(=O)C(C/C=C(\C)CC/C=C(\C)CC/C=C(\C)CC/C=C(\C)CC/C=C(\C)CC/C=C(\C)CC/C=C(\C)CC/C=C(\C)CC/C=C(\C)CCC=C(C)C)=C(C)C1=O
- H2O (WATER; mnx:WATER), H2O, charge 0, SMILES [H]O[H]
- ubiquinol-10 (MNXM1108515; chebi:64183), C59H92O4, charge 0, SMILES COC1=C(O)C(C)=C(C/C=C(\C)CC/C=C(\C)CC/C=C(\C)CC/C=C(\C)CC/C=C(\C)CC/C=C(\C)CC/C=C(\C)CC/C=C(\C)CC/C=C(\C)CCC=C(C)C)C(O)=C1OC
- pyruvate (MNXM23; chebi:15361), C3H3O3, charge -1, SMILES CC(=O)C(=O)[O-]
- NH4(+) (MNXM729302; chebi:28938), H4N, charge 1, SMILES [H][N+]([H])([H])[H]
EC numbers: 1.4.5.-

The same reaction in each source database:
- ModelSEED rxn36675 (D-alanine dehydrogenase; DALADEHYDROG-RXN.c.metaexp.CPD-9958_UBIQUINONE-10): H2O + D-Alanine + Ubidecarenone = NH3 + Pyruvate + ubiquinol(10)
- ModelSEED rxn36680 (D-alanine dehydrogenase; DALADEHYDROG-RXN.p.metaexp.CPD-9958_UBIQUINONE-10): H2O + D-Alanine + Ubidecarenone = NH3 + Pyruvate + ubiquinol(10)
